Category: volume regulated anion
Organism: Homo sapiens
Source: HGNC, functional category of intercellular communication
Parent category: ion channel

Members (5):
- LRRC8A, LRRC8B, LRRC8C, LRRC8D, LRRC8E